Pathway figure: Mutations in PI3K, PTEN and AKT have dual effects on neuronal development leading to the formation of HMEG and FCD
Paper: The enlarging spectrum of focal cortical dysplasias. Peter B. Crino. Brain. 2015 Jun;138(6):1446-1448. PMC4614139, F1
Possible Homo sapiens genes, matched automatically to the figure's text: PTEN, PDK1, TSC2, RHEB, TSC1

Caption: Mutations in PI3K, PTEN and AKT have dual effects on neuronal development leading to the formation of HMEG and FCD. First, PI3K and AKT mutations have effects on cell signalling that do not involve the downstream mTOR pathway but likely alter distinct cellular processes including growth, survival, metabolism, and motility (downstream targets). Second, mutations causing activation of PI3K and Akt, or inhibition of PTEN, inescapably lead to enhanced downstream mTOR signalling. The mTOR pathway has well-established links to cell growth, maintenance of cell size, motility and polarity via substrate phosphorylation and effects of protein translation. Combined effects of changes in upstream and downstream signalling likely cause altered expression of numerous neuronal genes and proteins, leading to enhanced excitability, loss of network regulation, and epileptogenesis.
